RCO1 (SGD:S000004680)
GO-CAM causal activity model. Organism: Saccharomyces cerevisiae S288C.

Annotated activities:
- CPX-1851 has RNA polymerase core enzyme binding; input RPO21 [direct assay: PMID 39779918]
- RCO1 acts in transcription elongation by RNA polymerase II [genetic interaction: PMID 19948887]
- RCO1 acts in regulation of DNA-templated DNA replication initiation [mutant phenotype: PMID 19417103]
- RCO1 acts in positive regulation of transcription by RNA polymerase II (input acetate; input IME1) [mutant phenotype: PMID 24358376]
- RCO1 acts in negative regulation of antisense RNA transcription [mutant phenotype: PMID 21248844]
- RCO1 acts in positive regulation of transcription by RNA polymerase II (input IME2; input acetate) [mutant phenotype: PMID 24358376]
- RCO1 has zinc ion binding [automatically integrated combinatorial: PMID 30358795]
Other statements:
- RCO1 (located in nucleus) [high throughput direct assay: PMID 14562095]
- RCO1 (part of Rpd3S complex) [direct assay: PMID 16286007]
- RCO1 (part of histone deacetylase complex) [direct assay: PMID 16286008]